Caption: Pathway of polyphenol metabolism and absorption in the human intestine. Polyphenols enter the small intestine in different concentrations depending on the consumed dose. At high concentrations, a local effect may be exerted in the gut by modulating its composition and protecting tissues from oxidative damage. While low concentrations can be more readily absorbed, contributing to systemic effects that are associated with a reduced risk of cardiovascular and neurodegenerative diseases, as suggested by some epidemiological and experimental studies. Unabsorbed polyphenols reach the colon, where the gut microbiota will ferment them into bioactive metabolites. These metabolites are transported via the portal vein to the liver to be processed by the hepatocytes and then released into systemic circulation. Through this pathway, they can help reduce oxidative stress and inflammation in various tissues
Paper: Unlocking Polyphenol Efficacy: The Role of Gut Microbiota in Modulating Bioavailability and Health Effects. Laura Mahdi, et al. Nutrients. 2025 Sep;17(17). PMC12430036, F2
Pathway figure: Polyphenol metabolism and absorption in the human intestine
